Pathway figure: Co-expression analysis revealed PTCH1-3'UTR promoted cell migration and invasion by activating miR-101-3p/SLC39A6 axis in non-small cell lung cancer: implicating the novel function of PTCH1
Paper: Co-expression analysis revealed PTCH1-3'UTR promoted cell migration and invasion by activating miR-101-3p/SLC39A6 axis in non-small cell lung cancer: implicating the novel function of PTCH1. Xuechao Wan, et al. Oncotarget. 2018 Jan 12;9(4):4798-4813. PMC5797013, F9
Automatic matches of the figure's words to Homo sapiens gene names (unchecked): PTCH1, SLC39A6

Caption: A schematic diagram shows PTCH1 protein inhibited NSCLC cell proliferation via inhibiting Hedgehog (Hh) pathway and PTCH1 3’UTR promoted NSCLC cell migration and invasion by activating miR-101-3p/SLC39A6 axis.
